Air Pollutants
organism not stated, Comparative Toxicogenomics Database, MeSH D000393

Air Pollutants results in increased expression of mRNA:
- AHR (PMID 16675423)
